Tyrosinase (gene TYR, UniProt Q8MIU0, BMDBP00662, locus 29qter)

Organism: Bos taurus
Type: enzyme
EC: 1.14.18.1
General function: Involved in copper ion binding
Specific function: This is a copper-containing oxidase that functions in the formation of pigments such as melanins and other polyphenolic compounds. Catalyzes the initial and rate limiting step in the cascade of reactions leading to melanin production from tyrosine. In addition to hydroxylating tyrosine to DOPA (3,4-dihydroxyphenylalanine), also catalyzes the oxidation of DOPA to DOPA-quinone, and possibly the oxidation of DHI (5,6-dihydroxyindole) to indole-5,6 quinone.

Reactions:
2 L-Dopa + Oxygen => 2 Dopaquinone + 2 Water

Associated metabolites:
L-Tyrosine; L-Dopa; Copper; Dopaquinone